# Chrnb2
Organism: Mus musculus
Protein name: Neuronal acetylcholine receptor subunit beta-2

Ligands in cell-cell communication lists:
- Slurp1 (Secreted Ly-6/uPAR-related protein 1): listed by CellChatDB v2, LIANA mouse consensus; SLURP signalling; secreted signaling; KEGG: mmu04080
- Acetylcholine: listed by MEBOCOST; metabolite receptor
- Ach (made or released through Chat+Slc18a3): listed by NeuronChatDB; Neurotransmitter
- Slurp2 (Secreted Ly-6/uPAR domain-containing protein 2): listed by CellChatDB v2; SLURP signalling; secreted signaling; KEGG: mmu04080